A KEGG ortholog group

[Diseases]
  Spondyloepimetaphyseal dysplasia (H02187)

[Functional classification]
  KEGG Orthology (KO) > Brite Hierarchies > Protein families: genetic information processing > Transcription factors
  KEGG Orthology (KO) > Brite Hierarchies > Protein families: genetic information processing > DNA repair and recombination proteins
  Transcription factors > Eukaryotic type > beta-Scaffold factors with minor groove contacts > RHR (Rel homology region) Ankyrin only
  DNA repair and recombination proteins > Eukaryotic type > DSBR (double strand breaks repair) > HR (homologous recombination) > Other HR factors

This ortholog is NF-kappa-B inhibitor-like protein 2.
KEGG ortholog K09257
Symbol: NFKBIL2

[Genes in model organisms]
  Homo sapiens (human): TONSL
  Mus musculus (house mouse): Tonsl
  Drosophila melanogaster (fruit fly): CG7457
  Rattus norvegicus (rat): Tonsl
  Danio rerio (zebrafish): tonsl

[References]
  O'Connell BC et al. A genome-wide camptothecin sensitivity screen identifies a mammalian MMS22L-NFKBIL2 complex required for genomic stability. Mol Cell 40:645-57 (2010) doi:10.1016/j.molcel.2010.10.022
